Organism: Pseudomonas aeruginosa PAO1
Location: Cytoplasmic
Specific function: ATP binding, transferase activity, transferring phosphorus-containing groups

Protein: conserved hypothetical protein (PA1769); also called ydiA